Pathway figure: Estrogen and Xenoestrogens in Breast Cancer
Paper: Estrogen and Xenoestrogens in Breast Cancer. S.V. Fernandez, et al. Toxicol Pathol. ;38(1):110-122. PMC2907875, F8
Candidate Homo sapiens genes, from OCR of the figure and alias matching: NRG1, STXBP6, BMP6, SPRY1, RARB

Caption: In the lower portion of the figure, the phenotypes of breast cancer progression in vivo are compared with those in the in vitro model. The genomic, epigenetic and gene transcription changes are listed and compared among the different stages of cancer progression. In the epigenetic changes, the hypermethylated genes at the different stages are indicated. In the transformation stage, loss of heterozygosity (LOH) in chromosome 13q12.3 and a 5 base-pair deletion in p53 exon 4 were detected. In the invasive and tumor stages, several gains and losses have been described. EMT: epithelial-mesenchymal transition.
